# bone marrow stromal cell antigen 2
KEGG ortholog K06731
Symbol: BST2, CD317

Pathways:
Viral life cycle - HIV-1 (map03250)
Herpes simplex virus 1 infection (map05168)
Human immunodeficiency virus 1 infection (map05170)

Functional classification:
KEGG Orthology (KO) > Brite Hierarchies > Protein families: signaling and cellular processes > CD molecules
CD molecules > Proteins

Genes in model organisms:
Homo sapiens (human): BST2
Mus musculus (house mouse): Bst2
Rattus norvegicus (rat): Bst2

References:
Ishikawa J et al. Molecular cloning and chromosomal mapping of a bone marrow stromal cell surface gene, BST2, that may be involved in pre-B-cell growth. Genomics 26:527-34 (1995) PMID:7607676
Neil SJ et al. Tetherin inhibits retrovirus release and is antagonized by HIV-1 Vpu. Nature 451:425-30 (2008) doi:10.1038/nature06553
